Key events in cancer: Dysregulation of SREBPs
Key events in cancer: Dysregulation of SREBPs. Yunkuo Li, et al. Front Pharmacol. 2023;14:1130747. PMC10030587, F2

mTOR-dependent and mTOR-independent signaling pathways. In the mTOR-dependent signaling pathways, AKT/mTOR/SREBPs activate SREBPs in cancer cells. Numerous protein molecules can directly or indirectly (through AKT) act on mTOR, thereby regulating the activation of SREBPs. In the PI3K/AKT/mTOR/SREBP1 pathway, mTOR further enhances AKT signaling in melanoma cells through positive feedback. In the mTOR-independent pathway, HBXIP and PD-L1 act directly on SREBP1 and promote its activation. Mutation of the R132H site of IDH1, loss of p53, and FDXR all promote the activation of SREBP1 and SREBP2.

Possible Homo sapiens genes, matched automatically to the figure's text: TNF, MTOR, IDH1, FDXR
